# vrille
KEGG ortholog K12114
Symbol: VRI

Pathways
* Circadian rhythm - fly (map04711)

Functional classification
* KEGG Orthology (KO) > Brite Hierarchies > Protein families: genetic information processing > Transcription factors
* Transcription factors > Eukaryotic type > Basic leucine zipper (bZIP) > ZIP only

Genes in model organisms
* Drosophila melanogaster (fruit fly): vri

References
* George H and Terracol R. The vrille gene of Drosophila is a maternal enhancer of decapentaplegic and encodes a new member of the bZIP family of transcription factors. Genetics 146:1345-63 (1997) PMID:9258679
